Organism: Homo sapiens
Category: Metabolite Pathway / Disease

## Description
Very Long Chain Acyl CoA Dehydrogenase Deficiency (VLCADD) is a rare disorder that is inherited through an autosomal recessive trait, and prevents the body from properly metabolizing very long chain fatty acids. This disorder occurs in the mitochondria, where the metabolization of fatty acids takes place. Early-onset VLCADD patients usually begin to exhibit symptoms just days or weeks after birth. Hypoglycemia, lethargy and irritability are symptoms associated with this disorder. Patients will also be at risk for hypertrophic cardiomyopathy and other heart conditions from age two months to two years. It can be diagnosed through a research of family history and generally a urine analysis will reveal that the patient has reduced of absent ketone bodies. To help control acute episodes, treatment includes maintaining a high carbohydrate and low fat diet, and avoiding fasting for more than 12 hours.

## Steps
1. Lauroyl-CoA + electron-transfer flavoprotein => Reduced electron-transfer flavoprotein + (2E)-Tetradecenoyl-CoA; catalyst: Long-chain specific acyl-CoA dehydrogenase, mitochondrial (ACADL), Medium-chain specific acyl-CoA dehydrogenase, mitochondrial (ACADM); EC 1.3.8.7; in Mitochondrial Matrix
2. 3-Hydroxydodecanoyl-CoA => Water + (2E)-Tetradecenoyl-CoA; catalyst: Enoyl-CoA hydratase, mitochondrial (ECHS1); EC 4.2.1.17; in Mitochondrial Matrix
3. 3-Hydroxydodecanoyl-CoA + NAD <=> 3-Oxododecanoyl-CoA + NADH + Hydrogen Ion; catalyst: Trifunctional enzyme, mitochondrial (HADHA, HADHB); in Mitochondrial Matrix
4. Acetyl-CoA + Decanoyl-CoA => Coenzyme A + 3-Oxododecanoyl-CoA; catalyst: Acetyl-CoA acyltransferase (ACAA2); EC 2.3.1.16; in Mitochondrial Matrix
5. NAD + 3-Hydroxydecanoyl-CoA <=> 3-Oxodecanoyl-CoA + NADH + Hydrogen Ion; catalyst: Trifunctional enzyme, mitochondrial (HADHA, HADHB); in Mitochondrial Matrix
6. 3-Hydroxydecanoyl-CoA <=> (2E)-Decenoyl-CoA + Water; catalyst: Enoyl-CoA hydratase, mitochondrial (ECHS1); EC 4.2.1.17; in Mitochondrial Matrix
7. Acetyl-CoA + Octanoyl-CoA <=> Coenzyme A + 3-Oxodecanoyl-CoA; catalyst: Acetyl-CoA acyltransferase (ACAA2); EC 2.3.1.16; in Mitochondrial Matrix
8. 3-Hydroxyoctanoyl-CoA + NAD <=> NADH + 3-Oxooctanoyl-CoA + Hydrogen Ion; catalyst: Trifunctional enzyme, mitochondrial (HADHA, HADHB); in Mitochondrial Matrix
9. 3-Hydroxyoctanoyl-CoA <=> Water + (2E)-Octenoyl-CoA; catalyst: Enoyl-CoA hydratase, mitochondrial (ECHS1); EC 4.2.1.17; in Mitochondrial Matrix
10. Acetyl-CoA + Hexanoyl-CoA <=> Coenzyme A + 3-Oxooctanoyl-CoA; catalyst: Acetyl-CoA acyltransferase (ACAA2); EC 2.3.1.16; in Mitochondrial Matrix
11. 3-Hydroxyhexadecanoyl-CoA <=> (2E)-Hexadecenoyl-CoA + Water; catalyst: Enoyl-CoA hydratase, mitochondrial (ECHS1); EC 4.2.1.17; in Mitochondrial Matrix
12. Acetyl-CoA + Tetradecanoyl-CoA <=> Coenzyme A + 3-Oxohexadecanoyl-CoA; catalyst: Acetyl-CoA acyltransferase (ACAA2); EC 2.3.1.16; in Mitochondrial Matrix
13. 3-Hydroxyhexadecanoyl-CoA + NAD <=> 3-Oxohexadecanoyl-CoA + NADH + Hydrogen Ion; catalyst: Trifunctional enzyme, mitochondrial (HADHA, HADHB); in Mitochondrial Matrix
14. 3-Hydroxytetradecanoyl-CoA <=> Water + (2E)-Tetradecenoyl-CoA; catalyst: Enoyl-CoA hydratase, mitochondrial (ECHS1); EC 4.2.1.17; in Mitochondrial Matrix
15. Lauroyl-CoA + Acetyl-CoA => 3-Oxotetradecanoyl-CoA + Coenzyme A; catalyst: Acetyl-CoA acyltransferase (ACAA2); EC 2.3.1.16; in Mitochondrial Matrix
16. 3-Hydroxytetradecanoyl-CoA + NAD <=> 3-Oxotetradecanoyl-CoA + NADH + Hydrogen Ion; catalyst: Trifunctional enzyme, mitochondrial (HADHA, HADHB); in Mitochondrial Matrix
17. Glutaryl-CoA => Crotonoyl-CoA + Carbon dioxide; catalyst: Glutaryl-CoA dehydrogenase, mitochondrial (GCDH); EC 1.3.8.6; in Mitochondrial Matrix
18. Octanoyl-CoA + electron-transfer flavoprotein => Reduced electron-transfer flavoprotein + (2E)-Octenoyl-CoA; catalyst: Long-chain specific acyl-CoA dehydrogenase, mitochondrial (ACADL); EC 1.3.8.8; in Mitochondrial Matrix
19. Hexanoyl-CoA + electron-transfer flavoprotein => Reduced electron-transfer flavoprotein + (2E)-Hexenoyl-CoA; catalyst: Short/branched chain specific acyl-CoA dehydrogenase, mitochondrial (ACADSB), Short-chain specific acyl-CoA dehydrogenase, mitochondrial (ACADS), Long-chain specific acyl-CoA dehydrogenase, mitochondrial (ACADL), Medium-chain specific acyl-CoA dehydrogenase, mitochondrial (ACADM); EC 1.3.8.8; in Mitochondrial Matrix
20. electron-transfer flavoprotein + Decanoyl-CoA => (2E)-Decenoyl-CoA + Reduced electron-transfer flavoprotein; in Mitochondrial Matrix
21. Tetradecanoyl-CoA + electron-transfer flavoprotein => Reduced electron-transfer flavoprotein + (2E)-Tetradecenoyl-CoA; catalyst: Long-chain specific acyl-CoA dehydrogenase, mitochondrial (ACADL); EC 1.3.8.8; in Mitochondrial Matrix
22. Coenzyme A + Palmitic acid + Adenosine triphosphate => Adenosine monophosphate + Palmityl-CoA + Pyrophosphate; catalyst: Long-chain-fatty-acid--CoA ligase 1 (ACSL1); EC 6.2.1.3; in Mitochondrial Outer Membrane
23. electron-transfer flavoprotein [Mitochondrial Inner Membrane] + Palmityl-CoA [Mitochondrial Inner Membrane] => (2E)-Hexadecenoyl-CoA [Mitochondrial Matrix] + Reduced electron-transfer flavoprotein [Mitochondrial Matrix]; catalyst: Medium-chain specific acyl-CoA dehydrogenase, mitochondrial (ACADM) in Mitochondrial Matrix, Very long-chain specific acyl-CoA dehydrogenase, mitochondrial (ACADVL) in Mitochondrial Inner Membrane; EC 1.3.8.9
24. L-Carnitine + Palmityl-CoA <=> L-Palmitoylcarnitine + Coenzyme A; catalyst: Carnitine O-palmitoyltransferase 2, mitochondrial (CPT2), Carnitine O-palmitoyltransferase 1 (CPT1A) in Mitochondrial Outer Membrane; EC 2.3.1.21; in Mitochondrial Inner Membrane
25. Transport: L-Palmitoylcarnitine [Cytoplasm] => L-Palmitoylcarnitine [Mitochondrial Matrix]
26. 3-Hydroxybutyryl-CoA + NAD <=> Acetoacetyl-CoA + NADH + Hydrogen Ion; catalyst: Trifunctional enzyme, mitochondrial (HADHA, HADHB); in Mitochondrial Matrix
27. 3-Hydroxyhexanoyl-CoA <=> Water + (2E)-Hexenoyl-CoA; catalyst: Enoyl-CoA hydratase, mitochondrial (ECHS1); EC 4.2.1.17; in Mitochondrial Matrix
28. Acetyl-CoA + Butyryl-CoA => 3-Oxohexanoyl-CoA + Coenzyme A; catalyst: Acetyl-CoA acyltransferase (ACAA2); EC 2.3.1.16; in Mitochondrial Matrix
29. 3-Hydroxyhexanoyl-CoA + NAD <=> 3-Oxohexanoyl-CoA + NADH + Hydrogen Ion; catalyst: Trifunctional enzyme, mitochondrial (HADHA, HADHB); in Mitochondrial Matrix
30. electron-transfer flavoprotein + Butyryl-CoA <=> Crotonoyl-CoA + Reduced electron-transfer flavoprotein; catalyst: Medium-chain specific acyl-CoA dehydrogenase, mitochondrial (ACADM), Long-chain specific acyl-CoA dehydrogenase, mitochondrial (ACADL), Short/branched chain specific acyl-CoA dehydrogenase, mitochondrial (ACADSB); EC 1.3.8.8; in Mitochondrial Matrix
31. 3-Hydroxybutyryl-CoA <=> Crotonoyl-CoA + Water; catalyst: Enoyl-CoA hydratase, mitochondrial (ECHS1); EC 4.2.1.17; in Mitochondrial Matrix
32. 2 Acetyl-CoA <=> Acetoacetyl-CoA + Coenzyme A; catalyst: Acetyl-CoA acetyltransferase, mitochondrial (ACAT1); EC 2.3.1.9; in Mitochondrial Matrix

## Linked pathways
Glycerolipid Metabolism (SMP0000039) via Palmitic acid; Fatty Acid Elongation in Mitochondria (SMP0000054) via Palmitic acid; Phospholipid Biosynthesis (SMP0000025) via Palmitic acid

## Proteins
Trifunctional enzyme subunit alpha, mitochondrial (HADHA, P40939); Enoyl-CoA hydratase, mitochondrial (ECHS1, P30084); Medium-chain specific acyl-CoA dehydrogenase, mitochondrial (ACADM, P11310); Short-chain specific acyl-CoA dehydrogenase, mitochondrial (ACADS, P16219); 3-ketoacyl-CoA thiolase, mitochondrial (ACAA2, P42765); Acetyl-CoA acetyltransferase, mitochondrial (ACAT1, P24752); Carnitine O-palmitoyltransferase 1, liver isoform (CPT1A, P50416); Carnitine O-palmitoyltransferase 2, mitochondrial (CPT2, P23786); Long-chain-fatty-acid--CoA ligase 1 (ACSL1, P33121); Short/branched chain specific acyl-CoA dehydrogenase, mitochondrial (ACADSB, P45954); Trifunctional enzyme subunit beta, mitochondrial (HADHB, P55084); Very long-chain specific acyl-CoA dehydrogenase, mitochondrial (ACADVL, P49748); Glutaryl-CoA dehydrogenase, mitochondrial (GCDH, Q92947); Long-chain specific acyl-CoA dehydrogenase, mitochondrial (ACADL, P28330)

## Metabolites
(2E)-Decenoyl-CoA; (2E)-Hexadecenoyl-CoA; (2E)-Hexenoyl-CoA; (2E)-Octenoyl-CoA; (2E)-Tetradecenoyl-CoA; 3-Hydroxybutyryl-CoA; 3-Hydroxydecanoyl-CoA; 3-Hydroxydodecanoyl-CoA; 3-Hydroxyhexadecanoyl-CoA; 3-Hydroxyhexanoyl-CoA; 3-Hydroxyoctanoyl-CoA; 3-Hydroxytetradecanoyl-CoA; 3-Oxodecanoyl-CoA; 3-Oxododecanoyl-CoA; 3-Oxohexadecanoyl-CoA; 3-Oxohexanoyl-CoA; 3-Oxooctanoyl-CoA; 3-Oxotetradecanoyl-CoA; Acetoacetyl-CoA; Acetyl-CoA; Adenosine monophosphate; Adenosine triphosphate; Butyryl-CoA; Carbon dioxide; Coenzyme A; Crotonoyl-CoA; Decanoyl-CoA; Glutaryl-CoA; Hexanoyl-CoA; Hydrogen Ion; L-Carnitine; L-Palmitoylcarnitine; Lauroyl-CoA; NAD; NADH; Octanoyl-CoA; Palmitic acid; Palmityl-CoA; Pyrophosphate; Reduced electron-transfer flavoprotein; Tetradecanoyl-CoA; Water; electron-transfer flavoprotein

## References
PMID 24591516, PMID 17940018, PMID 19047759, PMID 9600456, PMID 1988962, PMID 1961767, PMID 9073515, PMID 25125611, PMID 26000322, PMID 8135828, PMID 7918661

Pathway: Long Chain Acyl-CoA Dehydrogenase Deficiency (LCAD) (SMP0000539, PW000515)